Fat1-mouse-eye morphogenesis
Organism: Mus musculus
Type: Gene Ontology causal activity model

Activities in causal order:
1. activity of Fat1 [mutant phenotype: PMID 26114487]
   occurs in: apical plasma membrane (part of columnar/cuboidal epithelial cell (part of lens epithelium)) [PMID 26114487]
   part of: camera-type eye morphogenesis [PMID 26114487]; epithelial cell morphogenesis (part of camera-type eye morphogenesis; results in morphogenesis of columnar/cuboidal epithelial cell (part of lens epithelium)) [PMID 26114487]; establishment or maintenance of epithelial cell apical/basal polarity (part of epithelial cell morphogenesis (part of camera-type eye morphogenesis; results in morphogenesis of columnar/cuboidal epithelial cell (part of lens epithelium))) [PMID 26114487]
   is causally upstream of, negative effect (-) step 2 (mitotic cell cycle) [mutant phenotype: PMID 26114487]

2. mitotic cell cycle
   part of: lens epithelial cell proliferation (part of camera-type eye morphogenesis) [PMID 26114487]

3. activity of Scrib [author statement supported by traceable reference: PMID 26114487]
   occurs in: apical plasma membrane (part of columnar/cuboidal epithelial cell (part of lens epithelium)) [PMID 26114487]
   part of: camera-type eye morphogenesis [PMID 26114487]; epithelial cell morphogenesis (part of camera-type eye morphogenesis; results in morphogenesis of columnar/cuboidal epithelial cell (part of lens epithelium)) [PMID 26114487]; establishment or maintenance of epithelial cell apical/basal polarity (part of epithelial cell morphogenesis (part of camera-type eye morphogenesis; results in morphogenesis of columnar/cuboidal epithelial cell (part of lens epithelium))) [PMID 26114487]
Other statements:
- lens fiber cell differentiation (part of camera-type eye morphogenesis) [direct assay: PMID 26114487]

Gene products: Fat1, Scrib